A KEGG ortholog group

This ortholog is WRKY transcription factor group IId.
KEGG ortholog K28582
Symbol: WRKY_IId

Genes in model organisms:
* Arabidopsis thaliana (thale cress): WRKY15, WRKY17, WRKY21, WRKY39, WRKY7, WRKY11, WRKY74
* Oryza sativa japonica (Japanese rice): 4329309, 4334062, 4334437, WRKY51, 4336909, 4352708, 9266399
